ELL-ICE1-ICE2-ZC3H8 complex
Homo sapiens, CORUM

The LEC complex has roles in both the recruitment and elongation stages of Pol II-dependent small nuclear RNA (snRNA) gene transcription.

Synonyms: Little elongation complex; LEC
Functions: nucleus; snRNA transcription
Cell line: HEK293 cells
Purification: anti tag coimmunoprecipitation
Reference: PMID 23932780

Subunits (4):
- ICE1 (interactor of little elongation complex ELL subunit 1): Little elongation complex subunit 1
- ELL (elongation factor for RNA polymerase II): RNA polymerase II elongation factor ELL
- ZC3H8 (zinc finger CCCH-type containing 8): Zinc finger CCCH domain-containing protein 8
- ICE2 (interactor of little elongation complex ELL subunit 2): Little elongation complex subunit 2
